MNXR184559: reaction in the MetaNetX namespace

Reaction: 2 H(+) + 2 Reduced-ferredoxins + O2 + 1-18:1-2-16:2-monogalactosyldiacylglycerol = 2 Oxidized-ferredoxins + 1-(9Z-octadecenoyl)-2-(7Z,10Z,13Z-hexadecatrienoyl)-3-beta-D-galactosyl-sn-glycerol + 2 H2O
Mass and charge balanced.

The same reaction in each source database:
- ModelSEED rxn42352: O2 + 2 H+ + 1-(9Z-octadecenoyl)-2-(7Z,10Z-hexadecadienoyl)-3-O-beta-D-galactosyl-sn-glycerol + 2 Reduced-ferredoxins = 2 H2O + 1-(9Z-octadecenoyl)-2-(7Z,10Z,13Z-hexadecatrienoyl)-3-O-beta-D-galactosyl-sn-glycerol + 2 Oxidized-ferredoxins
